Pathway: Pancreatic secretion
KEGG reference pathway map04972
Class: Organismal Systems > Digestive system

The pancreas performs both exocrine and endocrine functions. The exocrine pancreas consists of two parts, the acinar and duct cells. The primary functions of pancreatic acinar cells are to synthesize and secrete digestive enzymes. Stimulation of the cell by secretagogues such as acetylcholine (ACh) and cholecystokinin (CCK) causes the generation of an intracellular Ca2+ signal. This signal, in turn, triggers the fusion of the zymogen granules with the apical plasma membrane, leading to the polarised secretion of the enzymes. The major task of pancreatic duct cells is the secretion of fluid and bicarbonate ions (HCO3-), which neutralize the acidity of gastric contents that enter the duodenum. An increase in intracellular cAMP by secretin is one of the major signals of pancreatic HCO3- secretion. Activation of the CFTR Cl- channel and the CFTR-dependent Cl-/HCO3- exchange activities is responsible for cAMP-induced HCO3- secretion.

[Interactions and regulation]
* Acetylcholine activates CHRM3.
* CHRM3 activates GNAQ.
* GNAQ activates PLCB.
* PLCB activates Diacylglycerol and D-myo-Inositol 1,4,5-trisphosphate.
* Diacylglycerol activates PRKCA/PRKCB/PRKCG.
* D-myo-Inositol 1,4,5-trisphosphate activates ITPR1/ITPR2/ITPR3.
* CCK is linked to CCKAR (relation type not given).
* CCKAR activates GNAQ.
* CCKAR indirectly activates CD38/BST1.
* CD38/BST1 activates Cyclic ADP-ribose and Nicotinic acid adenine dinucleotide phosphate.
* Cyclic ADP-ribose activates RYR2.
* Nicotinic acid adenine dinucleotide phosphate activates TPCN2.
* Calcium cation acts indirectly on KCNQ1.
* Calcium cation activates CLCA1/CLCA2/CLCA3_4 and KCNMA1.
* Calcium cation activates RYR2.
* SCT is linked to SCTR (relation type not given).
* SCTR activates GNAS.
* GNAS activates ADCY1 group (ADCY1, ADCY2, ADCY3, ADCY4, ADCY5, ADCY6, ADCY7, ADCY8, ADCY9).
* ADCY1 group activates 3',5'-Cyclic AMP.
* 3',5'-Cyclic AMP indirectly activates KCNMA1 and CFTR.

[Orthologs on the map]
* secretory phospholipase A2 (PLA2G, SPLA2, K01047) [EC 3.1.1.4]: human PLA2G10BP, PLA2G2D, PLA2G2E, PLA2G2C, PLA2G3, PLA2G1B, PLA2G2A, PLA2G5, PLA2G2F, PLA2G12A, PLA2G10, PLA2G12B
* alpha-amylase (AMY, amyA, K01176) [EC 3.2.1.1]: human 124905666, 124905668, 128966568, 128966570, AMY1A, AMY1B, AMY1C, AMY2A, AMY2B; E. coli amyA, malS
* ADP-ribosyl cyclase 1 (CD38, K01242) [EC 3.2.2.6, 2.4.99.20]: human BST1, CD38
* carboxypeptidase B (CPB1, K01291) [EC 3.4.17.2]: human CPB1
* carboxypeptidase A2 (CPA2, K01298) [EC 3.4.17.15]: human CPA2
* carboxypeptidase B2 (CPB2, K01300) [EC 3.4.17.20]: human CPB2
* chymotrypsin (CTRB, K01310) [EC 3.4.21.1]: human CTRB1, CTRB2
* trypsin (PRSS1_2_3, K01312) [EC 3.4.21.4]: human PRSS1, PRSS2, PRSS3
* pancreatic endopeptidase E (CELA3, K01345) [EC 3.4.21.70]: human CELA3A, CELA3B
* pancreatic elastase II (CELA2, K01346) [EC 3.4.21.71]: human CELA2B, CELA2A
* sodium/potassium-transporting ATPase subunit gamma (FXYD domain-containing ion transport regulator 2) (FXYD2, ATP1G1, K01538): human FXYD2
* sodium/potassium-transporting ATPase subunit alpha (ATP1A, K01539) [EC 7.2.2.13]: human ATP1A1, ATP1A2, ATP1A3, ATP1A4
* sodium/potassium-transporting ATPase subunit beta (ATP1B, CD298, K01540): human ATP1B4, ATP1B1, ATP1B2, ATP1B3
* classical protein kinase C alpha type (PRKCA, K02677) [EC 2.7.11.13]: human PRKCA, PRKCB, PRKCG; budding yeast PKC1
* muscarinic acetylcholine receptor M3 (CHRM3, K04131): human CHRM3
* cholecystokinin A receptor (CCKAR, K04194): human CCKAR
* Ras-related protein Rap-1A (RAP1A, K04353): human RAP1A
* Ras-related C3 botulinum toxin substrate 1 (RAC1, K04392): human RAC1
* Ras homolog gene family, member A (RHOA, K04513): human RHOA; budding yeast RHO1
* secretin receptor (SCTR, K04588): human SCTR
* guanine nucleotide-binding protein G(s) subunit alpha (GNAS, K04632): human GNAS
* guanine nucleotide-binding protein G(q) subunit alpha (GNAQ, K04634): human GNAQ
* potassium voltage-gated channel KQT-like subfamily member 1 (KCNQ1, KV7.1, K04926): human KCNQ1
* potassium large conductance calcium-activated channel subfamily M alpha member 1 (KCNMA1, KCA1.1, K04936): human KCNMA1
* inositol 1,4,5-triphosphate receptor type 1 (ITPR1, K04958): human ITPR1
* inositol 1,4,5-triphosphate receptor type 2 (ITPR2, K04959): human ITPR2
* inositol 1,4,5-triphosphate receptor type 3 (ITPR3, K04960): human ITPR3
* ryanodine receptor 2 (RYR2, K04962): human RYR2
* transient receptor potential cation channel subfamily C member 1 (TRPC1, K04964): human TRPC1
* calcium-activated chloride channel regulator 1 (CLCA1, K05027): human CLCA1
* calcium-activated chloride channel regulator 2 (CLCA2, K05028): human CLCA2
* calcium-activated chloride channel regulator 3/4 (CLCA3_4, K05030): human CLCA4
* cystic fibrosis transmembrane conductance regulator (CFTR, ABCC7, K05031) [EC 5.6.1.6]: human CFTR
* cholecystokinin (CCK, K05226): human CCK
* secretin (SCT, K05263): human SCT
* solute carrier family 9 (sodium/hydrogen exchanger), member 1 (SLC9A1, NHE1, K05742): human SLC9A1
* P-type Ca2+ transporter type 2B (ATP2B, K05850) [EC 7.2.2.10]: human ATP2B1, ATP2B2, ATP2B3, ATP2B4
* P-type Ca2+ transporter type 2A (ATP2A, K05853) [EC 7.2.2.10]: human ATP2A1, ATP2A2, ATP2A3
* phosphatidylinositol phospholipase C, beta (PLCB, K05858) [EC 3.1.4.11]: human PLCB1, PLCB2, PLCB3, PLCB4
* Ras-related protein Rap-1B (RAP1B, K07836): human RAP1B; budding yeast RSR1
* Ras-related protein Rab-3D (RAB3D, K07884): human RAB3D
* Ras-related protein Rab-27B (RAB27B, K07886): human RAB27B
* Ras-related protein Rab-8A (RAB8A, MEL, K07901): human RAB8A; budding yeast SEC4
* Ras-related protein Rab-11A (RAB11A, K07904): human RAB11A
* adenylate cyclase 1 (ADCY1, K08041) [EC 4.6.1.1]: human ADCY1
* adenylate cyclase 2 (ADCY2, K08042) [EC 4.6.1.1]: human ADCY2
* adenylate cyclase 3 (ADCY3, K08043) [EC 4.6.1.1]: human ADCY3
* adenylate cyclase 4 (ADCY4, K08044) [EC 4.6.1.1]: human ADCY4
* adenylate cyclase 5 (ADCY5, K08045) [EC 4.6.1.1]: human ADCY5
* adenylate cyclase 6 (ADCY6, K08046) [EC 4.6.1.1]: human ADCY6
* adenylate cyclase 7 (ADCY7, K08047) [EC 4.6.1.1]: human ADCY7
* adenylate cyclase 8 (ADCY8, K08048) [EC 4.6.1.1]: human ADCY8
* adenylate cyclase 9 (ADCY9, K08049) [EC 4.6.1.1]: human ADCY9
* carboxypeptidase A1 (CPA1, K08779) [EC 3.4.17.1]: human CPA1
* carboxypeptidase A3 (CPA3, K08780) [EC 3.4.17.1]: human CPA3
* chymotrypsin-like protease (CTRL, K09632) [EC 3.4.21.-]: human CTRL
* solute carrier family 12 (sodium/potassium/chloride transporter), member 2 (SLC12A2, NKCC1, K10951): human SLC12A2
* bile salt-stimulated lipase (CEL, K12298) [EC 3.1.1.3, 3.1.1.13]: human CEL
* solute carrier family 4 (sodium bicarbonate cotransporter), member 4 (SLC4A4, NBC1, K13575): human SLC4A4
* solute carrier family 4 (anion exchanger), member 2 (SLC4A2, AE2, K13855): human SLC4A2
* pancreatic triacylglycerol lipase (PNLIP, PL, K14073) [EC 3.1.1.3]: human PNLIP
* pancreatic lipase-related protein 1 (PNLIPRP1, PLRP1, K14074) [EC 3.1.1.3]: human PNLIPRP1
* pancreatic lipase-related protein 2 (PNLIPRP2, PLRP2, K14075) [EC 3.1.1.3]: human PNLIPRP2
* two pore calcium channel protein 2 (TPCN2, K14077): human TPCN2
* solute carrier family 26 (chloride anion exchanger), member 3 (SLC26A3, DRA, K14078): human SLC26A3
* ADP-ribosyl cyclase 2 (BST1, CD157, K18152) [EC 3.2.2.6, 2.4.99.20]: human BST1
* carbonic anhydrase 2 (CA2, K18245) [EC 4.2.1.1]: human CA2
* classical protein kinase C beta type (PRKCB, K19662) [EC 2.7.11.13]: human PRKCB
* classical protein kinase C gamma type (PRKCG, K19663) [EC 2.7.11.13]: human PRKCG

[Compounds]
* H2O (C00001)
* CO2 (C00011)
* Calcium cation (C00076)
* H+ (C00080)
* Diacylglycerol (C00165)
* Potassium cation (C00238)
* HCO3- (C00288)
* 3',5'-Cyclic AMP (C00575)
* Cl- (C00698)
* D-myo-Inositol 1,4,5-trisphosphate (C01245)
* Sodium cation (C01330)
* Carbonic acid (C01353)
* Acetylcholine (C01996)
* Cyclic ADP-ribose (C13050)
* Nicotinic acid adenine dinucleotide phosphate (C13051)

[Related pathways]
* Calcium signaling pathway (map04020)
* Tight junction (map04530)
* Carbohydrate digestion and absorption (map04973)
* Protein digestion and absorption (map04974)
* Fat digestion and absorption (map04975)
* Vitamin digestion and absorption (map04977)

[Cross-references]
* GO: 0030157

[References]
* Petersen OH and Tepikin AV. Polarized calcium signaling in exocrine gland cells. Annu Rev Physiol 70:273-99 (2008) doi:10.1146/annurev.physiol.70.113006.100618
* Williams JA. Regulation of acinar cell function in the pancreas. Curr Opin Gastroenterol 26:478-83 (2010) doi:10.1097/MOG.0b013e32833d11c6
* Williams JA. Regulation of pancreatic acinar cell function. Curr Opin Gastroenterol 22:498-504 (2006) doi:10.1097/01.mog.0000239863.96833.c0
* Bi Y and Williams JA. Receptor biology and signal transduction in pancreatic acinar cells. Curr Opin Gastroenterol 20:427-34 (2004) doi:10.1097/00001574-200409000-00002
* Yamasaki M et al. Organelle selection determines agonist-specific Ca2+ signals in pancreatic acinar and beta cells. J Biol Chem 279:7234-40 (2004) doi:10.1074/jbc.M311088200
* Kanno T. Ca2+ signaling in the pancreatic acinus. Pancreas 16:273-6 (1998) PMID:9548666
* Heitzmann D and Warth R. Physiology and pathophysiology of potassium channels in gastrointestinal epithelia. Physiol Rev 88:1119-82 (2008) doi:10.1152/physrev.00020.2007
* Konturek SJ et al. Neuroendocrinology of the pancreas; role of brain-gut axis in pancreatic secretion. Eur J Pharmacol 481:1-14 (2003) doi:10.1016/j.ejphar.2003.08.042
* Chu JY et al. Secretin: a pleiotrophic hormone. Ann N Y Acad Sci 1070:27-50 (2006) doi:10.1196/annals.1317.013
* Siu FK et al. Signaling mechanisms of secretin receptor. Regul Pept 137:95-104 (2006) doi:10.1016/j.regpep.2006.02.011
* Steward MC et al. Mechanisms of bicarbonate secretion in the pancreatic duct. Annu Rev Physiol 67:377-409 (2005) doi:10.1146/annurev.physiol.67.031103.153247
* Kim D and Steward MC. The role of CFTR in bicarbonate secretion by pancreatic duct and airway epithelia. J Med Invest 56 Suppl:336-42 (2009) doi:10.2152/jmi.56.336
* Whitcomb DC and Lowe ME. Human pancreatic digestive enzymes. Dig Dis Sci 52:1-17 (2007) doi:10.1007/s10620-006-9589-z
* Cancela JM et al. Two different but converging messenger pathways to intracellular Ca(2+) release: the roles of nicotinic acid adenine dinucleotide phosphate, cyclic ADP-ribose and inositol trisphosphate. EMBO J 19:2549-57 (2000) doi:10.1093/emboj/19.11.2549
* Cancela JM et al. Coordination of agonist-induced Ca2+-signalling patterns by NAADP in pancreatic acinar cells. Nature 398:74-6 (1999) doi:10.1038/18032
* Parekh AB. Calcium signaling and acute pancreatitis: specific response to a promiscuous messenger. Proc Natl Acad Sci U S A 97:12933-4 (2000) doi:10.1073/pnas.97.24.12933
* Williams JA et al. Small G proteins as key regulators of pancreatic digestive enzyme secretion. Am J Physiol Endocrinol Metab 296:E405-14 (2009) doi:10.1152/ajpendo.90874.2008
* PubMed ids linked to this entry: 10078532, 10835353, 11087843, 14637169, 14660554, 15689674, 15709963, 16888148, 16891880, 16930743, 17205399, 17850212, 18626068, 19088252, 20224219, 20625287, 9548666
